Organism: Chlamydia trachomatis serovar A (strain ATCC VR-571B / DSM 19440 / HAR-13)

Sub-pathway: dimethylallyl diphosphate from (2E)-4-hydroxy-3-methylbutenyl diphosphate
Step 1 of 1: 4-hydroxy-3-methylbut-2-enyl diphosphate reductase, gene ispH (CTA_0937), UniProt Q3KKH8, EC 1.17.7.4
  isopentenyl diphosphate + 2 oxidized [2Fe-2S]-[ferredoxin] + H2O = (2E)-4-hydroxy-3-methylbut-2-enyl diphosphate + 2 reduced [2Fe-2S]-[ferredoxin] + 2 H(+) [RHEA:24488]
  dimethylallyl diphosphate + 2 oxidized [2Fe-2S]-[ferredoxin] + H2O = (2E)-4-hydroxy-3-methylbut-2-enyl diphosphate + 2 reduced [2Fe-2S]-[ferredoxin] + 2 H(+) [RHEA:24825]
  Cofactors: [4Fe-4S] cluster
  Function: Catalyzes the conversion of 1-hydroxy-2-methyl-2-(E)-butenyl 4-diphosphate (HMBPP) into a mixture of isopentenyl diphosphate (IPP) and dimethylallyl diphosphate (DMAPP). Acts in the terminal step of the DOXP/MEP pathway for isoprenoid precursor biosynthesis.
  Evidence for the pathway: by sequence model

Pathway: dimethylallyl diphosphate biosynthesis (isoprenoid biosynthesis) in Chlamydia trachomatis serovar A (strain ATCC VR-571B / DSM 19440 / HAR-13).
